Organism: Homo sapiens

Complexes listed under this subunit:
[this subunit] x8 [PDB; PDB:4k7i, PDB:1oc3, PDB:1h4o, PDB:2vl9, PDB:4k7o, PDB:4mmm, PDB:4k7n, PDB:2vl2]

Subunit: PRDX5